# EFNB1
Organism: Homo sapiens
Identifier: P98172
Protein name: Ephrin-B1

Regulation collected from pathway and interaction resources:
EPHB1 (Ephrin type-B receptor 1) acts on EFNB1 [CellCall, HPMR, HPRD, PhosphoPoint, Ramilowski2015, Wang; PMID 9330863, 11713248, 10669731, 12223469]
EPHB2 (Ephrin type-B receptor 2) acts on EFNB1 [CellCall, HPMR, HPRD, PhosphoPoint, Ramilowski2015, Wang, phosphoELM; PMID 9330863, 8878483, 11466320, 11983165]
SRC (Proto-oncogene tyrosine-protein kinase Src) activates EFNB1 [Cellinker, HPRD, Li2012, PhosphoPoint, REACH, SPIKE, Wang; PMID 22279592, 8878483, 17591954, 16189514]
ERBB2 (Receptor tyrosine-protein kinase erbB-2) acts on EFNB1 [HINT, IntAct, Ramilowski2015; PMID 22279592, 33961781]
PTPN13 (Tyrosine-protein phosphatase non-receptor type 13) activates EFNB1 [HPRD, PDZBase, SIGNOR, Wang; PMID 9920925, 23811940]
CLDN4 (Claudin-4) acts on EFNB1 [Cellinker; PMID 16211011]
DAG1 (Dystroglycan 1) acts on EFNB1 [Cellinker; PMID 32589946]
EPHA4 (Ephrin type-A receptor 4) acts on EFNB1 [Baccin2019, connectomeDB2020; PMID 9330863]
EPHB3 (Ephrin type-B receptor 3) acts on EFNB1 [CellCall, HPMR, Ramilowski2015, Wang; PMID 9330863]
EPHB4 (Ephrin type-B receptor 4) acts on EFNB1 [CellCall, Ramilowski2015; PMID 22660185]
Signalling regulators without a cited paper, each activates EFNB1: BLK, FGR, FYN, HCK, LCK, LYN, YES1 [Wang]
Signalling regulators without a cited paper, each acts on EFNB1: EPHB6 [Ramilowski2015]
hsa-miR-124-3p targets the mRNA of EFNB1 [miRTarBase; PMID 20308325]
hsa-miR-204-5p targets the mRNA of EFNB1 [miRecords; PMID 20369013]
Phosphorylation at Tyr317 by EPHB2 [KEA; PMID 11466320, 11983165]
Binding partners, no direction known: DVL1 [SPIKE; PMID 16362052, 19005214]; EFNB1 [HINT, HPRD; PMID 10197531, 31862858, 9883737]; PICK1 [HINT, HPRD; PMID 33961781, 9883737]; RGS3 [HINT, HPRD, KEGG, SPIKE; PMID 11301003, 33961781, 16189514]; TIAM1 [HPRD, Wang; PMID 14988728]

Intercellular roles and location: adhesion, cell adhesion, cell surface, cell surface ligand, extracellular, intracellular, ligand, plasma membrane, plasma membrane transmembrane, transmembrane, transmembrane predicted
SignaLink pathways: Receptor tyrosine kinase